5-Chloro-1H-pyrrole-2-carbonyl-[peptidyl-carrier protein]
KEGG compound C21855

## Properties
* Formula: C5H3ClNOSR

## Reactions
* Pyrrole-2-carbonyl-[pcp] + FADH2 + Cl- + Oxygen <=> 5-Chloro-1H-pyrrole-2-carbonyl-[peptidyl-carrier protein] + FAD + 2 H2O (R12021, EC 1.14.19.56)
* 5-Chloro-1H-pyrrole-2-carbonyl-[peptidyl-carrier protein] + FADH2 + Cl- + Oxygen <=> 4,5-Dichloro-1H-pyrrole-2-carbonyl-[peptidyl-carrier protein] + FAD + 2 H2O (R12022, EC 1.14.19.56)
